Organism: Mus musculus
Source: UbiBrowser, known E3 ligase substrates

Substrates (2):
- Cdkn1a (cyclin dependent kinase inhibitor 1A): PMID 22199232
- Trp53 (transformation related protein 53): PMID 22199232

E3 family: RING
E3 ubiquitin ligase: Mkrn1 (makorin, ring finger protein, 1)
